# VAPB-ZFYVE27 complex

Organism: Homo sapiens
Source: CORUM
Cell line: HeLa cells
Purification: pull down
Reference: PMID 21976701

Protrudin is a membrane protein that regulates polarized vesicular trafficking in neurons (PMID:24668814). It serves as an adaptor molecule that connects KIF5 and its cargoes in vesicular transport during process formation. Protrudin facilitated the interaction of KIF5 with Rab11, VAP-A and -B, Surf4, and RTN3, suggesting that protrudin serves as an adaptor protein and that the protrudin-KIF5 complex contributes to the transport of these proteins in neurons. A pulldown assay revealed also the direct interaction of protrudin with VAP-B.

Subunits (2):
- ZFYVE27 (zinc finger FYVE-type containing 27): Protrudin
- VAPB (VAMP associated protein B and C): Vesicle-associated membrane protein-associated protein B/C

Synonyms: Protrudin-VAPB complex; SPG33-VAPB complex
Functions: endoplasmic reticulum; vesicle-mediated transport
Disease: The protrudin gene (ZFYVE27) is mutated in a subset of individuals with hereditary spastic paraplegia (HSP), and protrudin is therefore also referred to as spastic paraplegia 33 (SPG33). It is suggested that protrudin contributes to the regulation of ER morphology and function, and that its deregulation by mutation is a causative defect in HSP (PMID:24668814).
